One subsystem of Escherichia coli str. B substr. BL21(DE3) (BioModels MODEL2408040002), a genome-scale metabolic model of Escherichia coli: 20 reactions and 21 genes.
The model assigns no subsystems; reactions are grouped by the KEGG pathway of their KEGG reaction, so a group may be only a fragment of its pathway.

1. 3-deoxy-D-arabino-heptulosonate 7-phosphate synthetase, EC 2.5.1.54
   D-Erythrose 4-phosphate + H2O + Phosphoenolpyruvate -> 2-Dehydro-3-deoxy-D-arabino-heptonate 7-phosphate + Phosphate  (cytosol)
   Genes: aroG or aroF or aroH

2. 3-dehydroquinate synthase, EC 4.2.3.4
   2-Dehydro-3-deoxy-D-arabino-heptonate 7-phosphate -> 3-Dehydroquinate + Phosphate  (cytosol)
   Genes: aroB

3. 3-dehydroquinate dehydratase, irreversible, EC 4.2.1.10
   3-Dehydroquinate -> 3-Dehydroshikimate + H2O  (cytosol)
   Genes: aroD

4. Shikimate dehydrogenase, EC 1.1.1.25, 1.1.1.282
   3-Dehydroshikimate + H+ + NADPH <-> NADP+ + Shikimate  (cytosol)
   Genes: aroE or ydiB

5. Shikimate kinase, EC 2.7.1.71
   ATP + Shikimate -> ADP + H+ + Shikimate 5-phosphate  (cytosol)
   Genes: aroK or aroL

6. 3-phosphoshikimate 1-carboxyvinyltransferase, EC 2.5.1.19
   Phosphoenolpyruvate + Shikimate 5-phosphate <-> 5-O-(1-Carboxyvinyl)-3-phosphoshikimate + Phosphate  (cytosol)
   Genes: aroA

7. Chorismate synthase, EC 4.2.3.5
   5-O-(1-Carboxyvinyl)-3-phosphoshikimate -> Chorismate + Phosphate  (cytosol)
   Genes: aroC

8. Anthranilate synthase, EC 4.1.3.27
   Chorismate + L-Glutamine -> Anthranilate + L-Glutamate + H+ + Pyruvate  (cytosol)
   Genes: trpD and trpE

9. Anthranilate phosphoribosyltransferase, EC 2.4.2.18
   Anthranilate + 5-Phospho-alpha-D-ribose 1-diphosphate -> Diphosphate + N-(5-Phospho-D-ribosyl)anthranilate  (cytosol)
   Genes: trpD

10. Phosphoribosylanthranilate isomerase (irreversible), EC 5.3.1.24
   N-(5-Phospho-D-ribosyl)anthranilate -> 1-(2-Carboxyphenylamino)-1-deoxy-D-ribulose 5-phosphate  (cytosol)
   Genes: trpC

11. Indole-3-glycerol-phosphate synthase, EC 4.1.1.48
   1-(2-Carboxyphenylamino)-1-deoxy-D-ribulose 5-phosphate + H+ -> C'-(3-Indolyl)-glycerol 3-phosphate + CO2 + H2O  (cytosol)
   Genes: trpC

12. Tryptophan synthase (indoleglycerol phosphate), EC 4.1.2.8, 4.2.1.20
   C'-(3-Indolyl)-glycerol 3-phosphate -> Glyceraldehyde 3-phosphate + Indole  (cytosol)
   Genes: trpA and trpB

13. Tryptophan synthase (indole), EC 4.2.1.122, 4.2.1.20
   Indole + L-Serine -> H2O + L-Tryptophan  (cytosol)
   Genes: trpA and trpB

14. Tryptophan synthase (indoleglycerol phosphate), EC 4.2.1.20
   C'-(3-Indolyl)-glycerol 3-phosphate + L-Serine -> Glyceraldehyde 3-phosphate + H2O + L-Tryptophan  (cytosol)
   Genes: trpA and trpB

15. Phenylalanine transaminase, EC 2.6.1.1, 2.6.1.42, 2.6.1.5, 2.6.1.57, 2.6.1.58, 2.6.1.9
   2-Oxoglutarate + L-Phenylalanine <-> L-Glutamate + Phenylpyruvate  (cytosol)
   Genes: aspC or tyrB or ilvE

16. Tyrosine transaminase, EC 2.6.1.1, 2.6.1.5, 2.6.1.57, 2.6.1.9
   2-Oxoglutarate + L-Tyrosine <-> 3-(4-Hydroxyphenyl)pyruvate + L-Glutamate  (cytosol)
   Genes: aspC or tyrB or ilvE

17. Chorismate mutase, EC 5.4.99.5
   Chorismate -> Prephenate  (cytosol)
   Genes: pheA or tyrA

18. Prephenate dehydratase, EC 4.2.1.51, 4.2.1.91
   H+ + Prephenate -> CO2 + H2O + Phenylpyruvate  (cytosol)
   Genes: pheA

19. Prephenate dehydrogenase, EC 1.3.1.12
   NAD+ + Prephenate -> 3-(4-Hydroxyphenyl)pyruvate + CO2 + NADH  (cytosol)
   Genes: tyrA

20. Quinate dehydrogenase, EC 1.1.1.24, 1.1.1.282
   NAD+ + Quinate -> 3-Dehydroquinate + 2 H+ + NADH  (cytosol)
   Genes: ydiB

Subsystem: Phenylalanine, tyrosine and tryptophan biosynthesis